# Basal body;Vesicles
Organism: Homo sapiens
Source: HPA subcellular, additional location

Members (4):
- CLRN1, CORO2A, CSTF2T, FFAR4